11-dehydrocorticosterone (cpd41052) in ModelSEED biochemistry

formula C21H28O4, charge 0; SMILES C[C@]12CC(=O)[C@H]3[C@@H](CC=C4CC(=O)CC[C@@]43C)[C@@H]1CC[C@@H]2C(=O)CO; InChIKey GNKZASYSKKBGFV-KJQYFISQSA-N

Synonyms: 11-DHC; 11-oxo-11-deoxycorticosterone; 17-(1-keto-2-hydroxyethyl)-Delta(4)androsten-3,11-dione; 17-deoxycortisone; 4-pregnen-21-ol- 3,11,20-trione; Delta(4)-pregnen-21-ol-3,11,20-trione; Kendall's compound A; dehydrocorticosterone

MetaCyc CPD-23991; ChEBI 78600

Formed in:
- NADP + Corticosterone <=> NADPH + H+ + 11-dehydrocorticosterone (rxn51502)
- NAD + Corticosterone <=> NADH + H+ + 11-dehydrocorticosterone (rxn51503)
Consumed in:
- NAD + 11-dehydrocorticosterone <=> NADH + H+ + pregn-4-ene-3,11,20,21-tetraone (rxn51476)